Reaction: NADP+ + Coenzyme A + Coniferaldehyde <-> H+ + NADPH + Feruloyl-CoA (SABIO-RK)

Arabidopsis thaliana: cinnamoyl-CoA reductase (EC 1.2.1.44).
  - H+ + Feruloyl-CoA + NADPH => Coniferaldehyde + NADP+ + Coenzyme A; rate law Michaelis-Menten; recombinant; pH 6.5, 30 °C; kcat 1.55 s^-1, Km(Feruloyl-CoA) 3e-06 ± 8e-07 M, kcat/Km(Feruloyl-CoA) 5.189e+05 M^-1 s^-1, concentration(NADPH) 0.00096 mg/ml, concentration(unknown compound) 0.00016 M, concentration(Feruloyl-CoA) 2e-06 to 8e-05 M, Vmax 4.14e-05 ± 2.5e-06 katal g^-1
  - Feruloyl-CoA + H+ + NADPH => NADP+ + Coniferaldehyde + Coenzyme A; rate law Michaelis-Menten; recombinant; pH 6.5, 30 °C; Km(Feruloyl-CoA) 0.0001105 ± 1.18e-05 M, concentration(unknown compound) 0.00016 M, concentration(Feruloyl-CoA) 2e-06 to 8e-05 M, concentration(NADPH) 0.00096 mg/ml, kcat 0.16 s^-1, Vmax 4e-06 ± 2e-07 katal g^-1, kcat/Km(Feruloyl-CoA) 1470 M^-1 s^-1
Arabidopsis thaliana: cinnamoyl-CoA reductase (EC 1.2.1.44), CCR1 (Q9S9N9). Source: Two cinnamoyl-CoA reductase (CCR) genes from Arabidopsis thaliana are differentially expressed during development and in response to infection with pathogenic bacteria (PMID 11430991).
  - H+ + Feruloyl-CoA + NADPH => NADP+ + Coniferaldehyde + Coenzyme A; recombinant; pH 6.25, 30 °C; kcat 0.038 s^-1, Km(Feruloyl-CoA) 9.6e-07 M, concentration(Feruloyl-CoA) 7e-05 M, concentration(NADPH) 0.0001 M, kcat/Km(Feruloyl-CoA) 3.95e+04 M^-1 s^-1
Arabidopsis thaliana: cinnamoyl-CoA reductase (EC 1.2.1.44), CCR1 (Q9S9N9). Source: Kinetic and inhibition studies of cinnamoyl-CoA reductase 1 from Arabidopsis thaliana (PMID 16122934).
  - Feruloyl-CoA + NADPH + H+ => NADP+ + Coniferaldehyde + Coenzyme A; rate law Michaelis-Menten; recombinant; pH 6.25, 30 °C; Km(Feruloyl-CoA) 4.2e-07 ± 7e-08 M, kcat/Km(Feruloyl-CoA) 7.533e+04 ± 1.767e+04 M^-1 s^-1, kcat 0.03167 ± 0.003167 s^-1, concentration(Feruloyl-CoA) 5e-07 to 5e-06 M, concentration(unknown compound) 0.008 mg/ml, concentration(NADPH) 0.0001 M, Vmax 6.833e-09 ± 3.333e-10 mol/s
  - H+ + Feruloyl-CoA + NADPH => Coenzyme A + NADP+ + Coniferaldehyde; rate law Michaelis-Menten; recombinant; pH 6.25, 30 °C; Km(Feruloyl-CoA) 8e-07 ± 8e-08 M, concentration(Feruloyl-CoA) 5e-07 to 5e-06 M, concentration(NADPH) 0.0001 M, concentration(unknown compound) 0.008 mg/ml
  - H+ + NADPH + Feruloyl-CoA => Coenzyme A + Coniferaldehyde + NADP+; inhibited by 3,4-Dimethoxycinnamoyl-N-acetylcysteamine ethoxy phosphine oxide; rate law Uncompetitive inhibition; recombinant; pH 6.25, 30 °C; concentration(unknown compound) 0.008 mg/ml, Ki(3,4-Dimethoxycinnamoyl-N-acetylcysteamine ethoxy phosphine oxide) 3.1e-05 ± 7e-06 M, concentration(Feruloyl-CoA) 5e-07 to 1e-05 M, concentration(NADPH) 0.0001 M, concentration(3,4-Dimethoxycinnamoyl-N-acetylcysteamine ethoxy phosphine oxide) 0 to 5e-05 M
  - Feruloyl-CoA + NADPH + H+ => Coenzyme A + Coniferaldehyde + NADP+; inhibited by 4-Methoxycinnamoyl-N-acetylcysteamine ethoxy phosphine oxide; rate law Uncompetitive inhibition; recombinant; pH 6.25, 30 °C; Ki(4-Methoxycinnamoyl-N-acetylcysteamine ethoxy phosphine oxide) 0.00029 ± 6e-06 M, concentration(4-Methoxycinnamoyl-N-acetylcysteamine ethoxy phosphine oxide) 0 to 5e-05 M, concentration(unknown compound) 0.008 mg/ml, concentration(NADPH) 0.0001 M, concentration(Feruloyl-CoA) 5e-07 to 1e-05 M
  - Feruloyl-CoA + NADPH + H+ => NADP+ + Coenzyme A + Coniferaldehyde; inhibited by Feruloyl-N-acetylcysteamine ethoxy phosphine oxide; rate law Noncompetitive inhibition; recombinant; pH 6.25, 30 °C; concentration(unknown compound) 0.008 mg/ml, concentration(NADPH) 0.0001 M, Ki(Feruloyl-N-acetylcysteamine ethoxy phosphine oxide) 4.4e-06 ± 5e-07 M, concentration(Feruloyl-N-acetylcysteamine ethoxy phosphine oxide) 0 to 5e-05 M, Ki(Feruloyl-N-acetylcysteamine ethoxy phosphine oxide) 0.000117 ± 2.1e-05 M, concentration(Feruloyl-CoA) 5e-07 to 1e-05 M
  - Feruloyl-CoA + H+ + NADPH => Coenzyme A + NADP+ + Coniferaldehyde; inhibited by 4-Coumaroyl-N-acetylcysteamine ethoxy phosphine oxide; rate law Uncompetitive inhibition; recombinant; pH 6.25, 30 °C; concentration(NADPH) 0.0001 M, concentration(unknown compound) 0.008 mg/ml, concentration(Feruloyl-CoA) 5e-07 to 1e-05 M, Ki(4-Coumaroyl-N-acetylcysteamine ethoxy phosphine oxide) 0.000422 ± 0.000115 M, concentration(4-Coumaroyl-N-acetylcysteamine ethoxy phosphine oxide) 0 to 5e-05 M
  - Feruloyl-CoA + NADPH + H+ => Coniferaldehyde + Coenzyme A + NADP+; inhibited by Sinapoyl-N-acetylcysteamine ethoxy phosphine oxide; rate law Uncompetitive inhibition; recombinant; pH 6.25, 30 °C; concentration(Sinapoyl-N-acetylcysteamine ethoxy phosphine oxide) 0 to 5e-05 M, Ki(Sinapoyl-N-acetylcysteamine ethoxy phosphine oxide) 5.5e-05 ± 3e-06 M, concentration(NADPH) 0.0001 M, concentration(unknown compound) 0.008 mg/ml, concentration(Feruloyl-CoA) 5e-07 to 1e-05 M
Arabidopsis thaliana: cinnamoyl-CoA reductase (EC 1.2.1.44), CCR2 (Q9SAH9). Source: Two cinnamoyl-CoA reductase (CCR) genes from Arabidopsis thaliana are differentially expressed during development and in response to infection with pathogenic bacteria (PMID 11430991).
  - H+ + Feruloyl-CoA + NADPH => Coenzyme A + NADP+ + Coniferaldehyde; recombinant; pH 6.25, 30 °C; concentration(NADPH) 0.0001 M, Km(Feruloyl-CoA) 4.7e-06 M, kcat 0.03717 s^-1, kcat/Km(Feruloyl-CoA) 7833 M^-1 s^-1, concentration(Feruloyl-CoA) 7e-05 M